Glycine biosynthesis in Streptococcus pneumoniae serotype 19F (strain G54)

Class: Amino-acid biosynthesis

Sub-pathway: glycine from L-serine
Step 1 of 1: Serine hydroxymethyltransferase, gene glyA (SPG_0949), UniProt B5E4E3, EC 2.1.2.1
  (6R)-5,10-methylene-5,6,7,8-tetrahydrofolate + glycine + H2O = (6S)-5,6,7,8-tetrahydrofolate + L-serine [RHEA:15481]
  Cofactors: pyridoxal 5'-phosphate
  Location: Cytoplasm
  Function: Catalyzes the reversible interconversion of serine and glycine with tetrahydrofolate (THF) serving as the one-carbon carrier. This reaction serves as the major source of one-carbon groups required for the biosynthesis of purines, thymidylate, methionine, and other important biomolecules. Also exhibits THF-independent aldolase activity toward beta-hydroxyamino acids, producing glycine and aldehydes, via a retro-aldol mechanism.
  Evidence for the pathway: by sequence model
